Pathway figure: DA receptor signaling pathways activated in response to seizures
Paper: The role of dopamine signaling in epileptogenesis. Yuri Bozzi, et al. Front Cell Neurosci. 2013;7:157. PMC3774988, F1

Caption: DA receptor signaling pathways activated in response to seizures. D1-like (D1R, D5R) and D2-like (D2R; D3R and D4R) DA receptor differently regulate the AC–PKA–ERK pathway. ERK-regulated gene transcription modulates both short- and long-term responses, including neuronal excitability, survival, and cell death. PLC and Akt pathways are also regulated by D1R/D5R and D2R/D3R, respectively. The proposed scheme is a general (though not complete) summary of the intracellular pathways induced by seizures in the limbic system, where all DA receptor subtypes are expressed. Differences may occur, however, in different limbic areas, due to different expression levels of specific DA receptors. See text for details. +, activation; -, inhibition; AC, adenylyl cyclase; βArr, β-arrestin; cAMP, cyclic AMP; CaMKII, Ca2+/calmodulin-dependent kinase II; CREB, cAMP response element-binding protein DARPP-32, dopamine and cAMP-regulated phosphoprotein of 32 kDa; D1-5R, dopamine receptors (D1 to D5 subtypes); ERK, extracellular-regulated kinase; GSK-3β, glycogen synthase kinase 3β; PKA, protein kinase A; PLC, phospholipase C; PP-1, protein phosphatase 1; PP2A, protein-phosphatase 2A.
